Primary Hyperoxaluria II, PH2
Source: PathBank, through Pathway Commons. Organism: Homo sapiens.
These relations were computed from reaction records, so a cited paper may support only one of the underlying steps.

Binary relations derived from the pathway's reactions:
ACAA2 catalyses a step that precedes the step catalysed by ACAT1 [PMID 676035, 3709573, 4721607, 7649996, 7775433, 7923814 and 14 more].
ACAT1 catalyses a step that precedes the step catalysed by ACAA2 [PMID 676035, 3597357, 3709573, 4062874, 4721607, 7649996 and 17 more]; ACACA [PMID 5725512, 17371050, 20952656]; ACOT12 [PMID 5725512, 17371050]; DLAT [PMID 2198287, 3174635, 5725512, 9045657, 16049940, 17371050 and 2 more].
ACOT12 catalyses a step that precedes the step catalysed by ACAT1 [PMID 5725512]; ACSS2 [PMID 6109001, 10843999, 11696000, 12623130, 15638818, 16423998 and 12 more]; DLAT.
ACSS2 catalyses a step that precedes the step catalysed by ACACA [PMID 7732023, 9099716, 10677481, 10843999, 12623130, 16854592 and 8 more]; ACOT12, PKLR.
Each of ACYP1, ALDH1B1 catalyses a step that precedes the step catalysed by ACSS2.
ALDH2 catalyses a step that precedes the step catalysed by ACSS2 [PMID 10631996, 10843999]; PC.
DLAT catalyses a step that precedes the step catalysed by ACACA, ACOT12; ACAT1 [PMID 2198287, 3174635, 5725512, 9045657, 16049940, 17371050 and 2 more].
DLD catalyses a step that precedes the step catalysed by PDHA1, PDHB.
GLO1 catalyses a step that precedes the step catalysed by GRHPR; HAGH [PMID 7684374, 8449929, 8550579, 9705294, 10508780, 15117945].
GRHPR catalyses a step that precedes the step catalysed by GLO1.
HAGH catalyses a step that precedes the step catalysed by GLO1, LDHA.
LDHA catalyses a step that precedes the step catalysed by MDH1, ME1; PC [PMID 6548474, 9927705, 15987839]; PKLR [PMID 1296212, 2440048, 3003500, 4762917, 4797019, 4822504 and 6 more].
LDHD catalyses a step that precedes the step catalysed by ME1, PC, PDHA1, PDHB.
MDH1 catalyses a step that precedes the step catalysed by LDHA; ME1 [PMID 1935931, 1993674, 2775751, 3052244, 6625603, 7757881 and 10 more]; PCK1 [PMID 2981716, 6625603, 8325643, 9933076, 13438893, 15565635 and 3 more].
ME1 catalyses a step that precedes the step catalysed by LDHA [PMID 1935931, 1993674, 1996957, 2440048, 3435492, 7757881 and 12 more]; LDHD [PMID 1993674, 11955284, 12127981]; MDH1; PC [PMID 1993674, 6548474]; PDHA1, PDHB [PMID 1993674, 12372595, 16436377]; PKLR [PMID 1296212, 1993674, 3003500, 4762917, 4797019, 4822504 and 4 more].
PC catalyses a step that precedes the step catalysed by MDH1, PCK1, PKLR.
PCK1 catalyses a step that precedes the step catalysed by MDH1; PKLR [PMID 1896471, 2040271, 2981716, 3126495, 8325643, 8967971 and 11 more].
PKLR catalyses a step that precedes the step catalysed by ACACA, ME1, PC, PCK1; LDHA [PMID 1896471, 1996957, 2040271, 2440048, 3126495, 3435492 and 12 more].
Coenzyme A is consumed under control of ACAA2, ACAT1, DLAT.
acetaldehyde is consumed under control of ALDH1B1 [PMID 18196, 4065146, 7779080, 10631996, 18983992, 18983993 and 3 more]; ALDH2 [PMID 18196, 4065146, 8512495, 8850269, 9273829, 10631996 and 17 more].
acetoacetyl-CoA is consumed under control of ACAA2, ACAT1, ACSS2.
acetyl dihydrogen phosphate is consumed under control of ACYP1.
acetyl-CoA is consumed under control of ACACA, ACOT12.
acetic acid is consumed under control of ACSS2 [PMID 10843999].
water is consumed under control of ALDH1B1, ALDH2, HAGH.
hydron is consumed under control of LDHA, MDH1, ME1.
ATP is consumed under control of ACACA, PC, PKLR.
(R)-S-lactoylglutathione is consumed under control of GLO1, HAGH.
NAD(+) is consumed under control of ALDH1B1, ALDH2, DLD, LDHA, MDH1.
Each of GTP, GDP is consumed under control of PCK1.
Each of adenosine 5'-monophosphate, diphosphate(4-), 5'-acetylphosphoadenosine is consumed under control of ACSS2.
Each of NADPH, NADP(+) is consumed under control of ME1.
carbon dioxide is consumed under control of ME1, PCK1.
ADP is consumed under control of PKLR.
glutathione is consumed under control of GLO1.
NADH is consumed under control of LDHA, MDH1.
methylglyoxal is consumed under control of GLO1 [PMID 7684374, 8449929, 9705294]; GRHPR.
(R)-lactaldehyde is consumed under control of GRHPR.
lipoamide is consumed under control of PDHA1, PDHB.
hydrogencarbonate is consumed under control of ACACA [PMID 7732023, 9099716, 10677481, 16854592, 17223360, 18455495 and 6 more]; PC [PMID 4826475, 6548474, 9585002, 9597748, 10229653, 12437512 and 4 more].
dihydrolipoamide is consumed under control of DLD [PMID 15355973].
(S)-lactaldehyde is consumed under control of AKR1B1.
oxaloacetic acid is consumed under control of MDH1, PCK1.
(S)-malic acid is consumed under control of MDH1, ME1.
pyruvic acid is consumed under control of LDHA, LDHD, ME1, PC, PDHA1, PDHB, PKLR.
(R)-lactic acid is consumed under control of LDHD.
(S)-lactic acid is consumed under control of LDHA.
phosphoenolpyruvic acid is consumed under control of PCK1, PKLR.
S(8)-acetyldihydrolipoamide is consumed under control of DLAT.
Each of Coenzyme A, S(8)-acetyldihydrolipoamide is used to produce acetyl-CoA, dihydrolipoamide.
acetaldehyde is used to produce acetic acid [PMID 224930, 10631996]; NADH, hydron.
acetoacetyl-CoA is used to produce 5'-acetylphosphoadenosine, ATP, acetaldehyde, acetyl-CoA.
acetyl dihydrogen phosphate is used to produce acetic acid.
acetyl-CoA is used to produce ADP, Coenzyme A, acetic acid, malonyl-CoA, phosphoric acid.
acetic acid is used to produce 5'-acetylphosphoadenosine.
water is used to produce (R)-lactic acid, NADH, acetic acid, glutathione, hydron.
hydron is used to produce (S)-lactic acid, (S)-malic acid, NAD(+), NADP(+).
ATP is used to produce ADP, malonyl-CoA, oxaloacetic acid, phosphate(3-), phosphoenolpyruvic acid, phosphoric acid.
(R)-S-lactoylglutathione is used to produce (R)-lactic acid, glutathione, hydron, methylglyoxal.
NAD(+) is used to produce NADH, acetic acid, hydron, lipoamide, oxaloacetic acid, pyruvic acid.
GTP is used to produce carbon dioxide, phosphoenolpyruvic acid; GDP [PMID 8774883, 11604548, 15780592, 17097148, 17604717, 18466115 and 2 more].
Each of adenosine 5'-monophosphate, diphosphate(4-) is used to produce 5'-acetylphosphoadenosine, ATP, acetaldehyde.
NADPH is used to produce (S)-malic acid, NADP(+).
carbon dioxide is used to produce (S)-malic acid, GTP, NADP(+), oxaloacetic acid.
ADP is used to produce ATP, pyruvic acid.
glutathione is used to produce (R)-S-lactoylglutathione.
NADH is used to produce (S)-lactic acid, (S)-malic acid, NAD(+).
methylglyoxal is used to produce (R)-S-lactoylglutathione; (R)-lactaldehyde [PMID 2296157, 9823300, 12071861, 15987839].
(R)-lactaldehyde is used to produce methylglyoxal [PMID 2296157, 15987839].
lipoamide is used to produce S(8)-acetyldihydrolipoamide.
hydrogencarbonate is used to produce ADP, malonyl-CoA, oxaloacetic acid, phosphate(3-), phosphoric acid.
GDP is used to produce GTP [PMID 9853756, 11752597, 17084085]; oxaloacetic acid.
dihydrolipoamide is used to produce NADH, hydron; lipoamide [PMID 15355973].
NADP(+) is used to produce NADPH, carbon dioxide, hydron, pyruvic acid.
(S)-lactaldehyde is used to produce propane-1,2-diol.
oxaloacetic acid is used to produce (S)-malic acid, GDP, NAD(+), carbon dioxide, phosphoenolpyruvic acid.
(S)-malic acid is used to produce NADH, NADPH, carbon dioxide, hydron, oxaloacetic acid, pyruvic acid.
pyruvic acid is used to produce (R)-lactic acid, (S)-lactic acid, (S)-malic acid, ADP, NAD(+), NADP(+), S(8)-acetyldihydrolipoamide, oxaloacetic acid, phosphate(3-), phosphoenolpyruvic acid.
5'-acetylphosphoadenosine is used to produce ATP, acetic acid.
(R)-lactic acid is used to produce pyruvic acid.
(S)-lactic acid is used to produce NADH, hydron, pyruvic acid.
phosphoenolpyruvic acid is used to produce ATP, GTP, oxaloacetic acid, pyruvic acid.
Each of ACAA2, ACAT1 controls production of acetyl-CoA.
ACACA controls production of ADP, malonyl-CoA, phosphoric acid.
ACOT12 controls production of Coenzyme A, acetic acid.
ACSS2 controls production of 5'-acetylphosphoadenosine, ATP, acetaldehyde, acetic acid.
ACYP1 controls production of acetic acid.
AKR1B1 controls production of propane-1,2-diol.
Each of ALDH1B1, ALDH2 controls production of NADH, acetic acid, hydron.
DLAT controls production of acetyl-CoA, dihydrolipoamide.
DLD controls production of NADH, hydron; lipoamide [PMID 15355973].
GLO1 controls production of (R)-S-lactoylglutathione, glutathione, methylglyoxal.
GRHPR controls production of (R)-lactaldehyde, methylglyoxal.
HAGH controls production of (R)-lactic acid, glutathione, hydron.
LDHA controls production of (S)-lactic acid, NAD(+), NADH, hydron, pyruvic acid.
LDHD controls production of (R)-lactic acid, pyruvic acid.
MDH1 controls production of (S)-malic acid, NAD(+), NADH, hydron, oxaloacetic acid.
ME1 controls production of (S)-malic acid, NADP(+), NADPH, carbon dioxide, hydron, pyruvic acid.
PC controls production of ADP, oxaloacetic acid, phosphate(3-).
PCK1 controls production of GDP, GTP, carbon dioxide, oxaloacetic acid, phosphoenolpyruvic acid.
Each of PDHA1, PDHB controls production of S(8)-acetyldihydrolipoamide.
PKLR controls production of ADP, ATP, phosphoenolpyruvic acid, pyruvic acid.
Coenzyme A reacts with S(8)-acetyldihydrolipoamide, acetoacetyl-CoA.
acetaldehyde reacts with NAD(+), water.
acetoacetyl-CoA reacts with adenosine 5'-monophosphate, diphosphate(4-).
acetyl-CoA reacts with ATP, hydrogencarbonate.
water reacts with (R)-S-lactoylglutathione, NAD(+).
hydron reacts with NADPH [PMID 11514595, 15972824]; NADH, carbon dioxide, oxaloacetic acid, pyruvic acid.
ATP reacts with hydrogencarbonate, pyruvic acid.
NAD(+) reacts with (S)-lactic acid, (S)-malic acid, dihydrolipoamide.
GTP reacts with oxaloacetic acid.
adenosine 5'-monophosphate reacts with diphosphate(4-).
NADPH reacts with carbon dioxide, pyruvic acid.
carbon dioxide reacts with GDP, phosphoenolpyruvic acid, pyruvic acid.
Each of ADP, GDP reacts with phosphoenolpyruvic acid.
glutathione reacts with methylglyoxal.
NADH reacts with oxaloacetic acid, pyruvic acid.
Each of lipoamide, hydrogencarbonate reacts with pyruvic acid.
NADP(+) reacts with (S)-malic acid.
diphosphate(4-) reacts with 5'-acetylphosphoadenosine.
Found in complexes with one another: PDHA1, PDHB [PMID 11752427, 11795479, 14681455, 19081061, 19240034, 24534072 and 1 more].

Genes (23): ACAA2, ACACA, ACAT1, ACOT12, ACSS2, ACYP1, AKR1B1, ALDH1B1, ALDH2, DLAT, DLD, GLO1, GRHPR, HAGH, LDHA, LDHD, MDH1, ME1, PC, PCK1, PDHA1, PDHB, PKLR
Small molecules (39): (R)-S-lactoylglutathione; (R)-lactaldehyde; (R)-lactic acid; (S)-lactaldehyde; (S)-lactic acid; (S)-malic acid; 5'-acetylphosphoadenosine; ADP; ATP; Coenzyme A; GDP; GTP; NAD(+); NADH; NADP(+); NADPH; S(8)-acetyldihydrolipoamide; acetaldehyde; acetic acid; acetoacetyl-CoA; acetyl dihydrogen phosphate; acetyl-CoA; adenosine 5'-monophosphate; carbon dioxide; dihydrolipoamide; diphosphate(4-); glutathione; hydrogencarbonate; hydron; lipoamide; malonyl-CoA; methylglyoxal; oxaloacetic acid; phosphate(3-); phosphoenolpyruvic acid; phosphoric acid; propane-1,2-diol; pyruvic acid; water